Alternate Carbon Metabolism in Escherichia coli O157:H7 str. EC4115
Subsystem of iECH74115_1262, a genome-scale metabolic model of Escherichia coli O157:H7 str. EC4115. It holds 169 reactions and 137 genes.

- D-Ribulose 5-phosphate <=> D-Arabinose 5-phosphate in the cytosol. Arabinose-5-phosphate isomerase (EC 5.3.1.13), encoded by kdsD or gutQ. Rhea 23105, 23107; KEGG R01530; MetaNetX MNXR95132.
- 3-hydroxycinnamic acid + H+ + NADH + O2 => 2,3-dihydroxicinnamic acid + H2O + NAD+ in the cytosol. 3-hydroxycinnamate hydroxylase (EC 1.14.13.127), encoded by mhpA. Rhea 27849, 27847; KEGG R06787; MetaNetX MNXR94893.
- 2,3-dihydroxicinnamic acid + O2 => H+ + 2-hydroxy-6-ketononatrienedioate in the cytosol. 2,3-dihydroxycinnamate 1,2-dioxygenase (EC 1.13.11.16), encoded by mhpB. KEGG R06788; MetaNetX MNXR97379.
- H2O + 2-hydroxy-6-ketononatrienedioate => Fumarate + H+ + 2-Oxopent-4-enoate in the cytosol. 2-hydroxy-6-ketononotrienedioate hydrolase (EC 3.7.1.14), encoded by mhpC. MetaNetX MNXR138519.
- H2O + 2-Oxopent-4-enoate => 4-Hydroxy-2-oxopentanoate in the cytosol. 2-oxopent-4-enoate hydratase (EC 4.2.1.80), encoded by mhpD. Rhea 22582, 22581; MetaNetX MNXR126136.
- 4-Hydroxy-2-oxopentanoate => Acetaldehyde + Pyruvate in the cytosol. 4-hydroxy-2-oxopentanoate aldolase (EC 4.1.3.39, 4.1.2.n4), encoded by mhpE. KEGG R00750; MetaNetX MNXR100679.
- Acetaldehyde + H2O + NAD+ => Acetate + 2 H+ + NADH in the cytosol. Aldehyde dehydrogenase (acetaldehyde, NAD) (EC 1.2.1.3, 1.2.1.5), encoded by puuC. Rhea 25294, 25297; KEGG R00710; MetaNetX MNXR95749.
- Acetaldehyde + H2O + NADP+ => Acetate + 2 H+ + NADPH in the cytosol. Aldehyde dehydrogenase (acetaldehyde, NADP) (EC 1.2.1.4, 1.2.1.-, 1.2.1.5), encoded by aldB. Rhea 25298, 25300; KEGG R00711; MetaNetX MNXR95750.
- Methylisocitrate <=> Pyruvate + Succinate in the cytosol. Methylisocitrate lyase (EC 4.1.3.30), encoded by prpB. Rhea 16812, 16811; KEGG R00409; MetaNetX MNXR101415.
- 2-Dehydro-3-deoxy-D-galactonate 6-phosphate <=> Glyceraldehyde 3-phosphate + Pyruvate in the cytosol. 2-dehydro-3-deoxy-6-phosphogalactonate aldolase (EC 4.1.2.21, 4.1.2.55), no gene assigned. Rhea 24464, 24466; KEGG R01064; MetaNetX MNXR97220.
- D-Tagatose 1,6-biphosphate <=> Dihydroxyacetone phosphate + Glyceraldehyde 3-phosphate in the cytosol. Tagatose-bisphosphate aldolase (EC 4.1.2.40), encoded by (ECH74115_4446 and agaY) or (ECH74115_3074 and ECH74115_3075). Rhea 22949, 22950; KEGG R01069; MetaNetX MNXR104798.
- L-Fuculose 1-phosphate <=> Dihydroxyacetone phosphate + L-Lactaldehyde in the cytosol. L-fuculose 1-phosphate aldolase (EC 4.1.2.17), encoded by fucA. Rhea 12934, 12936; KEGG R02262; MetaNetX MNXR99470.
- Glycerol 3-phosphate + NADP+ <=> Dihydroxyacetone phosphate + H+ + NADPH in the cytosol. Glycerol-3-phosphate dehydrogenase (NADP) (EC 1.1.1.94), encoded by ECH74115_4981. Rhea 11096, 11099; KEGG R00844; MetaNetX MNXR99877.
- L-Rhamnulose 1-phosphate <=> Dihydroxyacetone phosphate + L-Lactaldehyde in the cytosol. Rhamnulose-1-phosphate aldolase (EC 4.1.2.19), encoded by rhaD. Rhea 19689, 19691; KEGG R02263; MetaNetX MNXR104043.
- H2O + L-Lactaldehyde + NAD+ => 2 H+ + L-Lactate + NADH in the cytosol. Lactaldehyde dehydrogenase (EC 1.2.1.22), encoded by aldA. Rhea 14279, 14277; KEGG R01446; MetaNetX MNXR101018.
- H+ + L-Lactaldehyde + NADH <=> (S)-Propane-1,2-diol + NAD+ in the cytosol. Lacaldehyde reductase (S-propane-1,2-diol forming) (EC 1.1.1.77), encoded by fucO. Rhea 15936, 15935; KEGG R02258; MetaNetX MNXR95714.
- Propanoyl-CoA + Succinate => Propionate (n-C3:0) + Succinyl-CoA in the cytosol. Propanoyl-CoA: succinate CoA-transferase (EC 2.8.3.1), encoded by ECH74115_4217. MetaNetX MNXR103103.
- ATP + CoA + Propionate (n-C3:0) => ADP + Phosphate + Propanoyl-CoA in the cytosol. Acetate-CoA ligase (ADP-forming) (EC 6.2.1.13), encoded by acsA. MetaNetX MNXR95221.
- H2O + Oxaloacetate + Propanoyl-CoA => 2-Methylcitrate + CoA + H+ in the cytosol. 2-methylcitrate synthase (EC 2.3.3.5), encoded by prpC. Rhea 23781, 23780; KEGG R00931; MetaNetX MNXR101417.
- 2-Methylcitrate => Cis-2-Methylaconitate + H2O in the cytosol. 2-methylcitrate dehydratase (EC 4.2.1.79), encoded by prpD. Rhea 17725, 17728; KEGG R04424; MetaNetX MNXR101413.
- Cis-2-Methylaconitate + H2O <=> Methylisocitrate in the cytosol. 2-methylisocitrate dehydratase (EC 4.2.1.99), encoded by acnB. Rhea 17943, 17944; KEGG R04425; MetaNetX MNXR101580.
- Phosphate + Propanoyl-CoA => CoA + Propanoyl phosphate in the cytosol. Phosphate acetyltransferase (EC 2.3.1.8, 2.3.1.222), encoded by pta. Rhea 28046, 28049; KEGG R00921; MetaNetX MNXR102416.
- ADP + Propanoyl phosphate <=> ATP + Propionate (n-C3:0) in the cytosol. Propionate kinase (EC 2.7.2.15), encoded by tdcD. MetaNetX MNXR95897.
- Succinyl-CoA => (S)-Methylmalonyl-CoA in the cytosol. Methylmalonyl-CoA mutase, encoded by scpA. MetaNetX MNXR101660.
- H+ + (S)-Methylmalonyl-CoA => CO2 + Propanoyl-CoA in the cytosol. Methylmalonyl-CoA decarboxylase (EC 4.1.1.9, 4.1.1.41), encoded by ECH74115_4215. Rhea 21398, 21397; KEGG R00923; MetaNetX MNXR101656.
- Succinyl-CoA => (R)-Methylmalonyl-CoA in the cytosol. Methylmalonyl-CoA mutase (EC 5.4.99.2), encoded by scpA. Rhea 22891, 22888; KEGG R00833; MetaNetX MNXR101661.
- 3-(3-hydroxy-phenyl)propionate + H+ + NADH + O2 => 3-(2,3-Dihydroxyphenyl)propanoate + H2O + NAD+ in the cytosol. 3-(3-hydroxy-phenyl)propionate hydroxylase (EC 1.14.13.127), encoded by mhpA. Rhea 24786, 24787; KEGG R06786; MetaNetX MNXR94903.
- 3-(2,3-Dihydroxyphenyl)propanoate + O2 => H+ + 2-Hydroxy-6-oxonona-2,4-diene-1,9-dioate in the cytosol. 2,3-dihydroxypheylpropionate 1,2-dioxygenase (EC 1.13.11.16), encoded by mhpB. Rhea 23840, 23843; KEGG R04376; MetaNetX MNXR100695.
- H2O + 2-Hydroxy-6-oxonona-2,4-diene-1,9-dioate => H+ + 2-Oxopent-4-enoate + Succinate in the cytosol. 2-hydroxy-6-ketonona-2,4-dienedioic acid hydrolase (EC 3.7.1.14), encoded by mhpC. MetaNetX MNXR138518.
- 1,4-alpha-D-glucan => Maltohexaose in the cytosol. Alpha-amylase, encoded by amyA. MetaNetX MNXR95153.
- Maltose + Maltohexaose => D-Glucose + Maltoheptaose in the cytosol. Amylomaltase (maltohexaose) (EC 2.4.1.25), encoded by malQ. MetaNetX MNXR95803.
- Acetyl-CoA + D-Glucose <=> 6-Acetyl-D-glucose + CoA in the cytosol. D-glucose O-acetyltransferase (EC 2.3.1.79), encoded by maa. MetaNetX MNXR143129.
- D-Glucose <=> D-Fructose in the cytosol. Xylose isomerase (EC 5.3.1.5), encoded by xylA. Rhea 28546, 28547; KEGG R00307; MetaNetX MNXR105254.
- ATP + D-Fructose => ADP + D-Fructose 6-phosphate + H+ in the cytosol. Hexokinase (D-fructose:ATP) (EC 2.7.1.1, 2.7.1.4), encoded by mak. KEGG R00867; MetaNetX MNXR100614.
- D-Fructose 6-phosphate + H2O => D-Fructose + Phosphate in the cytosol. D-fructose 6-phosphate phosphatase, encoded by supH. MetaNetX MNXR99077.
- D-Mannitol 1-phosphate + NAD+ <=> D-Fructose 6-phosphate + H+ + NADH in the cytosol. Mannitol-1-phosphate 5-dehydrogenase (EC 1.1.1.17), encoded by mtlD. Rhea 19664, 19663; KEGG R02703; MetaNetX MNXR101311.
- D-Mannose 6-phosphate <=> D-Fructose 6-phosphate in the cytosol. Mannose-6-phosphate isomerase (EC 5.3.1.8), encoded by manA. KEGG R01819; MetaNetX MNXR101382.
- NAD+ + D-Sorbitol 6-phosphate <=> D-Fructose 6-phosphate + H+ + NADH in the cytosol. Sorbitol-6-phosphate dehydrogenase (EC 1.1.1.140), encoded by srlD. Rhea 19840, 19839; KEGG R05607; MetaNetX MNXR104285.
- H2O + Maltoheptaose => D-Glucose + Maltohexaose in the cytosol. Maltodextrin glucosidase (maltoheptaose) (EC 3.2.1.20), encoded by malZ. MetaNetX MNXR101623.
- H2O + Maltohexaose => D-Glucose + Maltopentaose in the cytosol. Maltodextrin glucosidase (maltohexaose) (EC 3.2.1.20), encoded by malZ. MetaNetX MNXR101622.
- Maltose + Maltopentaose => D-Glucose + Maltohexaose in the cytosol. Amylomaltase (maltopentaose) (EC 2.4.1.25), encoded by malQ. MetaNetX MNXR95802.
- Maltohexaose + Phosphate <=> D-Glucose 1-phosphate + Maltopentaose in the cytosol. Maltodextrin phosphorylase (maltohexaose) (EC 2.4.1.1), encoded by malP. Rhea 29683, 29684; MetaNetX MNXR101633.
- Maltopentaose + Phosphate <=> D-Glucose 1-phosphate + Maltotetraose in the cytosol. Maltodextrin phosphorylase (maltopentaose) (EC 2.4.1.1), encoded by malP. Rhea 29650, 29647; MetaNetX MNXR101632.
- Maltoheptaose + Phosphate <=> D-Glucose 1-phosphate + Maltohexaose in the cytosol. Maltodextrin phosphorylase (maltoheptaose) (EC 2.4.1.1), encoded by malP. MetaNetX MNXR101634.
- D-Glucose 1-phosphate <=> D-Glucose 6-phosphate in the cytosol. Phosphoglucomutase (EC 5.4.2.2, 5.4.2.8, 5.4.2.5), encoded by ECH74115_3936 or pgm. KEGG R08639; MetaNetX MNXR102548.
- Fructoselysine Phosphate + H2O <=> D-Glucose 6-phosphate + L-Lysine in the cytosol. Fructoselysine phosphate deglycase, encoded by ECH74115_4683. MetaNetX MNXR99653.
- D-Glucose 6-phosphate + UDPglucose => H+ + Alpha,alpha'-Trehalose 6-phosphate + UDP in the cytosol. Alpha,alpha-trehalose-phosphate synthase (UDP-forming) (EC 2.4.1.15), encoded by otsA. Rhea 18890, 18891; KEGG R00836, R06043; MetaNetX MNXR143415.
- H2O + Alpha,alpha'-Trehalose 6-phosphate => D-Glucose 6-phosphate + D-Glucose in the cytosol. Trehalose-6-phosphate hydrolase (EC 3.2.1.93, 3.2.1.122), encoded by treC. Rhea 23009, 23010; KEGG R06113, R00837; MetaNetX MNXR104925.
- H2O + Alpha,alpha'-Trehalose 6-phosphate => Phosphate + Trehalose in the cytosol. Trehalose-phosphatase (EC 3.1.3.12), encoded by otsB. Rhea 23420, 23423; KEGG R02778, R06228; MetaNetX MNXR104926.
- H2O + Trehalose => 2 D-Glucose in the cytosol. Alpha,alpha-trehalase (EC 3.2.1.28), encoded by treF. Rhea 20868, 20869; KEGG R00010, R06103; MetaNetX MNXR95163.
- Alpha-D-Galactose 1-phosphate + UDPglucose <=> D-Glucose 1-phosphate + UDPgalactose in the cytosol. UDPglucose--hexose-1-phosphate uridylyltransferase (EC 2.7.7.12), encoded by galT. Rhea 13989, 13991; KEGG R00955; MetaNetX MNXR143436.
- UDPglucose <=> UDPgalactose in the cytosol. UDPglucose 4-epimerase (EC 5.1.3.2), encoded by galE. Rhea 22170, 22168; KEGG R00291; MetaNetX MNXR143428.
- Maltose + Maltotetraose => D-Glucose + Maltopentaose in the cytosol. Amylomaltase (maltotetraose) (EC 2.4.1.25), encoded by malQ. MetaNetX MNXR95801.
- H2O + Maltopentaose => D-Glucose + Maltotetraose in the cytosol. Maltodextrin glucosidase (maltopentaose) (EC 3.2.1.20, 3.2.1.74), encoded by malZ. MetaNetX MNXR101621.
- H2O + Maltotetraose => D-Glucose + Maltotriose in the cytosol. Maltodextrin glucosidase (maltotetraose), encoded by malZ. MetaNetX MNXR101620.
- Maltose + Maltotriose => D-Glucose + Maltotetraose in the cytosol. Amylomaltase (maltotriose) (EC 2.4.1.25), encoded by malQ. MetaNetX MNXR95800.
- H2O + Maltotriose => D-Glucose + Maltose in the cytosol. Maltodextrin glucosidase (maltotriose) (EC 3.2.1.20), encoded by malZ. MetaNetX MNXR101619.
- Acetyl-CoA + Maltose <=> Acetyl-maltose + CoA in the cytosol. Maltose O-acetyltransferase (EC 2.3.1.79), encoded by maa. KEGG R01556, R06251; MetaNetX MNXR101351.
- 1,4-alpha-D-glucan => Maltohexaose in the periplasm. Alpha-amylase (periplasm), encoded by malS. MetaNetX MNXR95153.
- Arbutin 6-phosphate + H2O => D-Glucose 6-phosphate + Hydroquinone in the cytosol. Arbutin 6-phosphate glucohydrolase (EC 3.2.1.86), encoded by bglA. MetaNetX MNXR95165.
- N-acetylmuramate 6-phosphate + H2O => N-Acetyl-D-glucosamine 6-phosphate + D-Lactate in the cytosol. N-acetylmuramate 6-phosphate hydrolase (EC 4.2.1.126), encoded by murQ. Rhea 26411, 26410; KEGG R08555; MetaNetX MNXR95273.
- N-Acetyl-D-glucosamine 6-phosphate + H2O => Acetate + D-Glucosamine 6-phosphate in the cytosol. N-acetylglucosamine-6-phosphate deacetylase (EC 3.5.1.25), encoded by nagA2. Rhea 22936, 22938; KEGG R02059; MetaNetX MNXR95528.
- D-Glucosamine 6-phosphate + H2O => D-Fructose 6-phosphate + Ammonium in the cytosol. Glucosamine-6-phosphate deaminase (EC 3.5.99.6), encoded by nagB. KEGG R00765; MetaNetX MNXR99905.
- N-Acetyl-D-mannosamine 6-phosphate <=> N-Acetyl-D-glucosamine 6-phosphate in the cytosol. N-acetylmannosamine 6-phosphate epimerase (EC 5.1.3.9), encoded by ECH74115_4540. Rhea 25259, 25257; KEGG R02087; MetaNetX MNXR95804.
- N-Acetylneuraminate => N-Acetyl-D-mannosamine + Pyruvate in the cytosol. N-Acetylneuraminate lyase (EC 4.1.3.3), encoded by nanA. Rhea 23297, 23298; KEGG R01811; MetaNetX MNXR95296.
- N-Acetyl-D-mannosamine + ATP => N-Acetyl-D-mannosamine 6-phosphate + ADP + H+ in the cytosol. N-acetyl-D-mannosamine kinase (EC 2.7.1.60), encoded by ECH74115_4539. Rhea 25253, 25256; KEGG R02705; MetaNetX MNXR95805.
- Adenosine + H2O => Adenine + D-Ribose in the cytosol. Adenosine hydrolase (EC 3.2.2.8, 3.2.2.7, 3.2.2.1), encoded by rihC. Rhea 18672, 18671; KEGG R01245; MetaNetX MNXR95459.
- ATP + D-Ribose => ADP + H+ + Alpha-D-Ribose 5-phosphate in the cytosol. Ribokinase (EC 2.7.1.15), encoded by rbsK. MetaNetX MNXR103431.
- Alpha-D-Ribose 1-phosphate <=> Alpha-D-Ribose 5-phosphate in the cytosol. Phosphopentomutase (EC 5.4.2.7, 5.4.2.2), encoded by deoB. MetaNetX MNXR103115.
- H2O + Alpha-D-Ribose 5-phosphate => Phosphate + D-Ribose in the cytosol. Ribose 5-phosphate phosphatase, encoded by supH. MetaNetX MNXR103410.
- D-Glyceraldehyde + H+ + NADH <=> Glycerol + NAD+ in the cytosol. Alcohol dehydrogenase (glycerol) (EC 1.1.1.72, 1.1.1.21), encoded by adhC. Rhea 30029, 30027; KEGG R01036; MetaNetX MNXR95709.
- Glycerol + NAD+ => Dihydroxyacetone + H+ + NADH in the cytosol. Glycerol dehydrogenase (EC 1.1.1.6), encoded by gldA. Rhea 13770, 13772; KEGG R01034; MetaNetX MNXR100326.
- ATP + Glycerol => ADP + Glycerol 3-phosphate + H+ in the cytosol. Glycerol kinase (EC 2.7.1.30), encoded by glpK. Rhea 21644, 21645; KEGG R00847; MetaNetX MNXR100348.
- Glycerol 3-phosphate + H2O => Glycerol + Phosphate in the cytosol. Glycerol-3-phosphatase (EC 3.1.3.2, 3.1.3.21), encoded by supH. KEGG R00841; MetaNetX MNXR99894.
- H2O + NADP+ + Propanal => 2 H+ + NADPH + Propionate (n-C3:0) in the cytosol. Aldehyde dehydrogenase (propanal, NADP), encoded by aldB. MetaNetX MNXR95754.
- Butanal + H2O + NAD+ => Butyrate (n-C4:0) + 2 H+ + NADH in the cytosol. Aldehyde dehydrogenase (butanal, NAD), no gene assigned. MetaNetX MNXR95755.
- Allantoate + 2 H2O + 2 H+ => CO2 + 2 Ammonium + (-)-Ureidoglycolate in the cytosol. Allantoate amidohydrolase (EC 3.5.3.9), encoded by allC. Rhea 32279, 32281; MetaNetX MNXR95768.
- NAD+ + (-)-Ureidoglycolate => H+ + NADH + Oxalureate in the cytosol. Ureidoglycolate dehydrogenase (EC 1.1.1.154, 1.1.1.350), encoded by allD. Rhea 15330, 15331; KEGG R02935; MetaNetX MNXR105152.
- D-Altronate => 2-Dehydro-3-deoxy-D-gluconate + H2O in the cytosol. Altronate hydrolase (EC 4.2.1.7), encoded by uxaA. Rhea 15959, 15960; KEGG R01540; MetaNetX MNXR138045.
- 2-Dehydro-3-deoxy-D-gluconate + ATP => 2-Dehydro-3-deoxy-D-gluconate 6-phosphate + ADP + H+ in the cytosol. 2-dehydro-3-deoxygluconokinase (EC 2.7.1.45, 2.7.1.178), encoded by kdgK. Rhea 14799, 14797; KEGG R01541; MetaNetX MNXR138209.
- L-Arabinose <=> L-Ribulose in the cytosol. L-arabinose isomerase (EC 5.3.1.4, 5.3.1.5), encoded by araA. MetaNetX MNXR95922.
- ATP + L-Ribulose => ADP + H+ + L-Ribulose 5-phosphate in the cytosol. L-ribulokinase (L-ribulose) (EC 2.7.1.16), encoded by araB. Rhea 22075, 22072; KEGG R02439; MetaNetX MNXR103433.
- L-Ribulose 5-phosphate <=> D-Xylulose 5-phosphate in the cytosol. L-ribulose-phosphate 4-epimerase (EC 5.1.3.4), encoded by ulaF or araD. Rhea 22370, 22371; KEGG R05850; MetaNetX MNXR103434.
- L-ascorbate-6-phosphate + H2O => 3-keto-L-gulonate-6-phosphate + H+ in the cytosol. L-ascorbate 6-phosphate lactonase (EC 3.1.1.-), encoded by ECH74115_5708. Rhea 28803, 28804; KEGG R07677; MetaNetX MNXR138067.
- 3-keto-L-gulonate-6-phosphate + H+ => CO2 + L-Xylulose 5-phosphate in the cytosol. 3-keto-L-gulonate 6-phosphate decarboxylase (EC 4.1.1.85), encoded by ECH74115_5712. Rhea 14353, 14356; KEGG R07125; MetaNetX MNXR100935.
- L-Xylulose 5-phosphate => L-Ribulose 5-phosphate in the cytosol. L-xylulose 5-phosphate 3-epimerase (EC 5.-.-.-, 5.1.3.22), encoded by ulaE. Rhea 18498, 18500; KEGG R03244; MetaNetX MNXR105224.
- Diacetylchitobiose-6-phosphate + H2O => N-Acetyl-D-glucosamine 6-phosphate + N-Acetyl-D-glucosamine in the cytosol. Diacetylchitobiose-6-phosphate hydrolase, encoded by chbF. MetaNetX MNXR96671.
- Cytidine + H2O => Cytosine + D-Ribose in the cytosol. Cytidine hydrolase (EC 3.2.2.3, 3.2.2.8), encoded by ECH74115_3298 or ECH74115_0743 or rihC. Rhea 27958, 27959; KEGG R02137; MetaNetX MNXR97040.
- Cis-3-(3-carboxyethenyl)-3,5-cyclohexadiene-1,2-diol + NAD+ => 2,3-dihydroxicinnamic acid + H+ + NADH in the cytosol. 2,3-dihydroxycinnamate dehydrogenase (EC 1.3.1.87), encoded by hcaB. Rhea 25068, 25067; KEGG R06785; MetaNetX MNXR97378.
- 2,3-diaminopropionate + H2O => 2 Ammonium + Pyruvate in the cytosol. 2,3-diaminopropionate amonnia lyase (EC 4.3.1.15), encoded by ECH74115_4161. Rhea 22085, 22087; KEGG R00195; MetaNetX MNXR97138.
- 2,5-diketo-D-gluconate + H+ + NADPH => 2-Dehydro-L-gulonate + NADP+ in the cytosol. 2,5-diketo-D-gluconate reductase, encoded by dkgB or dkgA. MetaNetX MNXR97489.
- 2-Dehydro-L-gulonate + H+ + NADH => D-Gluconate + NAD+ in the cytosol. 2-Dehydro-L-gulonate reductase to gluconate (NADH), encoded by tkrA. MetaNetX MNXR94785.
- ATP + D-Gluconate => 6-Phospho-D-gluconate + ADP + H+ in the cytosol. Gluconokinase (EC 2.7.1.12), encoded by gntK. Rhea 19434, 19436; KEGG R01737; MetaNetX MNXR100390.
- 2-Dehydro-L-gulonate + H+ + NADPH => D-Gluconate + NADP+ in the cytosol. 2-Dehydro-L-gulonate reductase to gluconate (NADPH), encoded by tkrA. MetaNetX MNXR94786.
- 2-Dehydro-L-gulonate + H+ + NADH => L-Idonate + NAD+ in the cytosol. 2-dehydro-L-gulonate reductase (NADH), encoded by tkrA. MetaNetX MNXR94787.
- 2-Dehydro-L-gulonate + H+ + NADPH => L-Idonate + NADP+ in the cytosol. 2-dehydro-L-gulonate reductase (NADPH), encoded by tkrA. MetaNetX MNXR94788.
- 2,5-diketo-D-gluconate + H+ + NADH => 5-Dehydro-D-gluconate + NAD+ in the cytosol. 2,5-diketo-D-gluconate reductase (NADH), encoded by tkrA. Rhea 30103, 30105; MetaNetX MNXR97490.
- 2,5-diketo-D-gluconate + H+ + NADPH => 5-Dehydro-D-gluconate + NADP+ in the cytosol. 2,5-diketo-D-gluconate reductase (NADPH) (EC 1.1.1.215), encoded by tkrA. Rhea 27637, 27635; KEGG R08879; MetaNetX MNXR97491.
- Cis-3-(3-carboxyethyl)-3,5-cyclohexadiene-1,2-diol + NAD+ => 3-(2,3-Dihydroxyphenyl)propanoate + H+ + NADH in the cytosol. 2,3-dihydroxyphenylpropionate dehydrogenase (EC 1.3.1.87), encoded by hcaB. Rhea 25065, 25062; MetaNetX MNXR97434.
- 6,7-Dihydropteridine + 3 H+ + NADPH => NADP+ + 5,6,7,8-tetrahydropteridine in the cytosol. Dihydropteridine reductase (EC 1.5.1.34), encoded by nfnB. Rhea 17867, 17866; KEGG R07355; MetaNetX MNXR97443. Closed in the default model.
- 6,7-Dihydropteridine + 3 H+ + NADH => NAD+ + 5,6,7,8-tetrahydropteridine in the cytosol. Dihydropteridine reductase (NADH) (EC 1.5.1.34), encoded by nfnB. Rhea 17871, 17869; KEGG R07354; MetaNetX MNXR97444. Closed in the default model.
- D-tartrate => H2O + Oxaloacetate in the cytosol. D(-)-tartrate dehydratase (EC 4.2.1.81), encoded by fumA. Rhea 18289, 18291; KEGG R00340; MetaNetX MNXR97802.
- L-Fucose <=> L-fuculose in the cytosol. L-fucose isomerase (EC 5.3.1.3), encoded by fucI. MetaNetX MNXR99468.
- ATP + L-fuculose => ADP + L-Fuculose 1-phosphate + H+ in the cytosol. L-fuculokinase (EC 2.7.1.51), encoded by fucK. Rhea 12376, 12378; KEGG R03241; MetaNetX MNXR99469.
- ATP + D-Fructose 1-phosphate => ADP + D-Fructose 1,6-bisphosphate + H+ in the cytosol. Fructose-1-phosphate kinase (EC 2.7.1.56), encoded by fruK. Rhea 14216, 14213; MetaNetX MNXR99652.
- Psicoselysine <=> Fructoselysine in the cytosol. Fructoselysine 3-epimerase, encoded by ECH74115_4684. Rhea 28391, 28390; MetaNetX MNXR99654.
- ATP + Fructoselysine => ADP + Fructoselysine Phosphate + H+ in the cytosol. Fructoselysine Kinase, encoded by frlD. MetaNetX MNXR99655.
- D-Galactarate => 5-Dehydro-4-deoxy-D-glucarate + H2O in the cytosol. Galactarate dehydratase (EC 4.2.1.42), encoded by garD. Rhea 16008, 16006; KEGG R05608; MetaNetX MNXR99955.
- 5-Dehydro-4-deoxy-D-glucarate => 2-Hydroxy-3-oxopropanoate + Pyruvate in the cytosol. 5-dehydro-4-deoxyglucarate aldolase (EC 4.1.2.20), encoded by garL. Rhea 27727, 27726; KEGG R02754; MetaNetX MNXR100219.
- Hydroxypyruvate <=> 2-Hydroxy-3-oxopropanoate in the cytosol. Hydroxypyruvate isomerase (EC 5.3.1.22), encoded by hyi. Rhea 11955, 11954; KEGG R01394; MetaNetX MNXR100692.
- 2-Hydroxy-3-oxopropanoate + H+ + NADH <=> (R)-Glycerate + NAD+ in the cytosol. Tartronate semialdehyde reductase (EC 1.1.1.60), encoded by ECH74115_0610 or garR. Rhea 18846, 18845; KEGG R01745; MetaNetX MNXR100682.
- L-Galactonate + NAD+ => H+ + NADH + D-Tagaturonate in the cytosol. L-galactonate oxidoreductase (EC 1.1.1.), encoded by ECH74115_5871. Rhea 30184, 30186; MetaNetX MNXR99956.
- D-Galacturonate <=> D-Tagaturonate in the cytosol. Glucuronate isomerase (D-galacturonate) (EC 5.3.1.12), encoded by uxaC. KEGG R01983; MetaNetX MNXR100469.
- D-Altronate + NAD+ <=> H+ + NADH + D-Tagaturonate in the cytosol. Tagaturonate reductase (EC 1.1.1.58), encoded by uxaB. Rhea 17816, 17814; KEGG R02555; MetaNetX MNXR104710.
- Glycerol 2-phosphate + H2O => Glycerol + Phosphate in the cytosol. Glycerol-2-phosphate phosphatase (EC 3.1.3.19), encoded by suhB. Rhea 13106, 13108; KEGG R01043; MetaNetX MNXR99852.
- Glycerol 2-phosphate + H2O => Glycerol + Phosphate in the periplasm. Glycerol 2-phosphate phosphatase (periplasmic) (EC 3.1.3.19), encoded by ECH74115_5558. Rhea 13106, 13108; KEGG R01043; MetaNetX MNXR99852.
- Beta D-Galactose => D-Galactose in the periplasm. Aldose-1-epimerase (EC 5.1.3.3), encoded by galM. Rhea 28677, 28675; MetaNetX MNXR99987.
- H2O + Melibiose => D-Galactose + D-Glucose in the cytosol. A-galactosidase (melibiose) (EC 3.2.1.22), encoded by melA. MetaNetX MNXR138470.
- ATP + D-Galactose <=> ADP + Alpha-D-Galactose 1-phosphate + H+ in the cytosol. Galactokinase (EC 2.7.1.6), encoded by wcaK or galK. Rhea 13556, 13554; KEGG R01092; MetaNetX MNXR99985.
- D-Glucarate => 5-Dehydro-4-deoxy-D-glucarate + H2O in the cytosol. Glucarate dehydratase (EC 4.2.1.40), encoded by gudX or ECH74115_4047. Rhea 14574, 14576; KEGG R02752; MetaNetX MNXR100220.
- Galactitol 1-phosphate + NAD+ <=> H+ + NADH + D-Tagatose 6-phosphate in the cytosol. Galactitol-1-phosphate dehydrogenase (EC 1.1.1.251), encoded by gatD. KEGG R05571; MetaNetX MNXR100275.
- ATP + D-Tagatose 6-phosphate => ADP + H+ + D-Tagatose 1,6-biphosphate in the cytosol. Phosphofructokinase (EC 2.7.1.11, 2.7.1.144, 2.7.1.56), encoded by pfkA. Rhea 12420, 12421; KEGG R03236; MetaNetX MNXR102509.
- H+ + Hydroxypyruvate + NADH => (R)-Glycerate + NAD+ in the cytosol. Hydroxypyruvate reductase (NADH) (EC 1.1.1.26, 1.1.1.29, 1.1.1.81), encoded by ECH74115_1411 or tkrA. Rhea 17906, 17907; KEGG R01388; MetaNetX MNXR100325.
- H+ + Hydroxypyruvate + NADPH => (R)-Glycerate + NADP+ in the cytosol. Hydroxypyruvate reductase (NADPH) (EC 1.1.1.79, 1.1.1.81), encoded by ECH74115_1411 or tkrA. Rhea 18660, 18659; KEGG R01392; MetaNetX MNXR100336.
- H2O + Lactose => D-Galactose + D-Glucose in the cytosol. B-galactosidase (EC 3.2.1.23, 3.2.1.108), encoded by lacZ. Rhea 10077, 10078; KEGG R06114, R01100; MetaNetX MNXR101000.
- H2O + Lactose => D-Galactose + D-Glucose in the periplasm. B-galactosidase (EC 3.2.1.23, 3.2.1.108), encoded by bglX. Rhea 10077, 10078; KEGG R06114, R01100; MetaNetX MNXR101000.
- D-Glucuronate <=> D-Fructuronate in the cytosol. Glucuronate isomerase (D-glucuronate) (EC 5.3.1.12), encoded by uxaC. Rhea 13051, 13050; KEGG R01482; MetaNetX MNXR100468.
- D-Mannonate + NAD+ <=> D-Fructuronate + H+ + NADH in the cytosol. Mannonate oxidoreductase (EC 1.1.1.57), encoded by uxuB. Rhea 15729, 15732; KEGG R02454; MetaNetX MNXR101389.
- L-Lyxose => L-Xylulose in the cytosol. Lyxose isomerase (EC 5.3.1.-), encoded by rhaA. KEGG R01906; MetaNetX MNXR138561.
- ATP + L-Xylulose => ADP + H+ + L-Xylulose 5-phosphate in the cytosol. L-xylulokinase (EC 2.7.1.53), encoded by araB. Rhea 18871, 18872; KEGG R01901; MetaNetX MNXR138925.
- D-Malate + NAD+ => CO2 + NADH + Pyruvate in the cytosol. Malate decarboxylating oxidoreductase (decarboxylating) (EC 1.1.1.83), encoded by ttuC. Rhea 18366, 18365; KEGG R00215; MetaNetX MNXR101339.
- D-Mannonate => 2-Dehydro-3-deoxy-D-gluconate + H2O in the cytosol. D-mannonate hydrolyase (EC 4.2.1.8), encoded by uxuA. Rhea 20098, 20097; KEGG R05606; MetaNetX MNXR138624.
- 2-Oxobutanoate + CoA => Formate + Propanoyl-CoA in the cytosol. 2-Oxobutanoate formate lyase (EC 2.3.1.54), encoded by ((pflA and pflB2) and grcA) or (pflA and pflB2) or (pflA and pflB1). Rhea 28055, 28056; KEGG R06987; MetaNetX MNXR102135.
- Formyl-CoA(4-) + Oxalate <=> Formate + Oxalyl-CoA in the cytosol. Formyl-CoA Transferase (EC 2.8.3.16), encoded by frc. Rhea 16546, 16545; KEGG R07290; MetaNetX MNXR99616.
- H+ + Oxalyl-CoA => CO2 + Formyl-CoA(4-) in the cytosol. Oxalyl-CoA decarboxylase (EC 4.1.1.8), encoded by oxc. Rhea 19335, 19336; KEGG R01908; MetaNetX MNXR102239.
- 2-Phosphoglycolate + H2O => Glycolate + Phosphate in the cytosol. Phosphoglycolate phosphatase (EC 3.1.3.18), encoded by gph. Rhea 14369, 14371; KEGG R01334; MetaNetX MNXR102543.
- 6 H2O + Myo-Inositol hexakisphosphate => Myo-Inositol + 6 Phosphate in the periplasm. Phytase (periplasm), encoded by appA. MetaNetX MNXR102659.
- D-Mannose 1-phosphate <=> D-Mannose 6-phosphate in the cytosol. Phosphomannomutase (EC 5.4.2.8), encoded by cpsG. Rhea 11141, 11143; KEGG R01818; MetaNetX MNXR101729.
- H2O + D-Mannose 6-phosphate => D-Mannose + Phosphate in the cytosol. Mannose 6-phosphate phosphatase, encoded by supH. Rhea 28556, 28557; MetaNetX MNXR101671.
- ATP + D-Mannose => ADP + H+ + D-Mannose 6-phosphate in the cytosol. Hexokinase (D-mannose:ATP) (EC 2.7.1.1, 2.7.1.7), no gene assigned. Rhea 11028, 11030; KEGG R01326; MetaNetX MNXR95795.
- 2-Deoxy-D-ribose 1-phosphate <=> 2-Deoxy-D-ribose 5-phosphate in the cytosol. Phosphopentomutase 2 (deoxyribose) (EC 5.4.2.7), encoded by deoB. Rhea 25208, 27660; KEGG R02749; MetaNetX MNXR103116.
- 2-Deoxy-D-ribose 5-phosphate => Acetaldehyde + Glyceraldehyde 3-phosphate in the cytosol. Deoxyribose-phosphate aldolase (EC 4.1.2.4), encoded by deoC. Rhea 12823, 12822; KEGG R01066; MetaNetX MNXR97787.
- ATP + Alpha-D-Ribose 1-phosphate => ADP + H+ + D-Ribose 1,5-bisphosphate in the cytosol. Ribose 1-phosphokinase, no gene assigned. Rhea 29776, 29775; MetaNetX MNXR103408.
- ATP + D-Ribose 1,5-bisphosphate => ADP + 5-Phospho-alpha-D-ribose 1-diphosphate in the cytosol. Ribose-1,5-bisphosphokinase (EC 2.7.4.23), encoded by phnN. Rhea 20110, 20111; KEGG R06836; MetaNetX MNXR103407.
- H2O + Alpha-D-Ribose 5-phosphate => Phosphate + D-Ribose in the periplasm. Ribose 5-phosphate phosphatase, encoded by ECH74115_5558. MetaNetX MNXR103410.
- L-Rhamnose <=> L-Rhamnulose in the cytosol. L-rhamnose isomerase (EC 5.3.1.14), encoded by rhaA. Rhea 23161, 23163; KEGG R02437; MetaNetX MNXR104038.
- ATP + L-Rhamnulose => ADP + H+ + L-Rhamnulose 1-phosphate in the cytosol. Rhamnulokinase (EC 2.7.1.5), encoded by rhaB. Rhea 20119, 20117; KEGG R03014; MetaNetX MNXR104039.
- L-tartrate => H2O + Oxaloacetate in the cytosol. L(+)-tartrate dehydratase (EC 4.2.1.32), encoded by ddtA and ttdB. Rhea 15413, 15416; KEGG R00339; MetaNetX MNXR104718.
- 2-Oxoglutarate + O2 + Taurine => Aminoacetaldehyde + CO2 + H+ + Sulfite + Succinate in the cytosol. Taurine dioxygenase (EC 1.14.11.17), encoded by tauD. Rhea 15909, 15910; KEGG R05320; MetaNetX MNXR104730.
- H2O + UDP-N-acetyl-D-glucosamine => N-Acetyl-D-glucosamine 1-phosphate + 2 H+ + UMP in the periplasm. UDP-N-acetyl-D-glucosamine pyrophosphohydrolase (periplasm) (EC 3.6.1.45), encoded by ushA. MetaNetX MNXR105020.
- N-Acetyl-D-glucosamine 1-phosphate + H2O => N-Acetyl-D-glucosamine + Phosphate in the periplasm. N-acetyl-D-glucosamine 1-phosphatase (periplasm) (EC 3.1.3.10), no gene assigned. MetaNetX MNXR95245.
- H2O + UDPgalactose => Alpha-D-Galactose 1-phosphate + 2 H+ + UMP in the periplasm. UDPgalactose pyrophosphohydrolase (EC 3.6.1.45), encoded by ushA. MetaNetX MNXR105060.
- Alpha-D-Galactose 1-phosphate + H2O => D-Galactose + Phosphate in the periplasm. D-galactose 1-phosphatase (EC 3.1.3.94), encoded by agp. Rhea 29316, 29317; KEGG R10622; MetaNetX MNXR99922.
- H2O + UDPglucose => D-Glucose 1-phosphate + 2 H+ + UMP in the periplasm. UDPglucose pyrophosphohydrolase (EC 3.6.1.8, 3.6.1.45, 3.6.1.9), encoded by ushA. Rhea 29558, 29557; KEGG R00287; MetaNetX MNXR143430.
- H2O + UDP-D-glucuronate => D-Glucuronate 1-phosphate + 2 H+ + UMP in the periplasm. UDP-D-glucuronate pyrophosphohydrolase (periplasm), encoded by ushA. Rhea 29562, 29559; MetaNetX MNXR105055.
- D-Glucuronate 1-phosphate + H2O => D-Glucuronate + Phosphate in the periplasm. Glucuronate 1-phosphate phosphatase (periplasm), no gene assigned. MetaNetX MNXR100480.
- H2O + UDP-N-acetyl-D-galactosamine => N-Acetyl-D-galactosamine 1-phosphate + 2 H+ + UMP in the periplasm. UDP-N-acetyl-D-galactosamine pyrophosphohydrolase (periplasm) (EC 3.6.1.45), encoded by ushA. MetaNetX MNXR105017.
- N-Acetyl-D-galactosamine 1-phosphate + H2O => N-Acetyl-D-galactosamine + Phosphate in the periplasm. N-acetyl-D-galactosamine 1-phosphatase (periplasm) (EC 3.1.3.10), no gene assigned. MetaNetX MNXR95233.
- H2O + Uridine => D-Ribose + Uracil in the cytosol. Uridine hydrolase (EC 3.2.2.3), encoded by ECH74115_3298 or ECH74115_0743 or rihC. Rhea 15580, 15578; KEGG R01080; MetaNetX MNXR105161.
- D-Xylose <=> D-Xylulose in the cytosol. Xylose isomerase (EC 5.3.1.5), encoded by xylA. Rhea 22818, 22816; KEGG R01432; MetaNetX MNXR105253.
- ATP + D-Xylulose => ADP + H+ + D-Xylulose 5-phosphate in the cytosol. Xylulokinase (EC 2.7.1.17), encoded by araB or xylB. Rhea 10966, 10965; KEGG R01639; MetaNetX MNXR105255.
- Chitobiose-6-phosphate + H2O => N-Acetyl-D-glucosamine 6-phosphate + N-Acetyl-D-glucosamine in the cytosol. Chitobiose-6-phosphate hydrolase, encoded by chbF. MetaNetX MNXR96671. Closed in the default model.
- ATP + D-Tagatose-1-phosphate => ADP + H+ + D-Tagatose 1,6-biphosphate in the cytosol. D Tagatose 1 phosphate kinase, encoded by pfkB. MetaNetX MNXR104664.
- H2O + Sucrose => D-Fructose + D-Glucose in the cytosol. Sucrose hydrolyzing enzyme (EC 3.2.1.26, 3.2.1.10, 2.4.1.9, 2.4.1.10, 3.2.1.48, 3.2.1.20, 2.4.1.4), encoded by ECH74115_3594. KEGG R06087, R00801; MetaNetX MNXR104638.
- D Arabinose <=> D-Ribulose in the cytosol. L-fucose isomerase (EC 5.3.1.3), encoded by fucI. Rhea 13849, 13852; KEGG R01577; MetaNetX MNXR95909.
- Gamma-glutamyl-gamma-butyraldehyde + H2O + NADP+ <=> Gamma-glutamyl-gamma aminobutyric acid + 2 H+ + NADPH in the cytosol. Gamma-glutamyl-gamma aminobutyric acid dehydrogenase (EC 1.2.1.-), encoded by puuC. Rhea 28410, 28412; KEGG R07418; MetaNetX MNXR100113.
- Gamma-glutamyl-gamma aminobutyric acid + H2O => 4-Aminobutanoate + L-Glutamate in the cytosol. Gamma-glutamyl-gamma-aminobutyric acid hydrolase (EC 3.5.1.94), encoded by puuD. Rhea 19740, 19739; KEGG R07419; MetaNetX MNXR100114.
- ATP + L-Glutamate + Putrescine => ADP + Gamma-glutamyl-putrescine + H+ + Phosphate in the cytosol. Gamma glutamyl putrescine synthase (EC 6.3.1.11), encoded by puuA. MetaNetX MNXR100132.
- Gamma-glutamyl-putrescine + H2O + O2 => Gamma-glutamyl-gamma-butyraldehyde + Hydrogen peroxide + Ammonium in the cytosol. Gamma glutamyl putrescine oxidase, encoded by puuB. MetaNetX MNXR100131.

Genes: tkrA, kdsD, gutQ, mhpA, amyA, malS, bglA, acsA, murQ, nanA, rihC, nagA2, adhC, puuC, aldB, allC, uxaA, malQ, araA, ECH74115_4540, ECH74115_4539, ECH74115_5708, chbF, ECH74115_3298, ECH74115_0743, kdgK, hcaB, mhpB, ECH74115_4161, dkgB, dkgA, nfnB, deoC, fumA, supH, fucI, fucK, fucA, frc, fruK, ECH74115_4683, ECH74115_4684, frlD, agp, garD, ECH74115_5871, suhB, ECH74115_5558, wcaK, galK, galM, melA, ECH74115_4981, nagB, puuD, garL, puuB, gudX, ECH74115_4047, puuA, maa, gldA, gatD, glpK, gntK, mhpC, mhpE, hyi, ECH74115_1411, ECH74115_5712, aldA, fucO, lacZ, bglX, uxaC, rhaA, mtlD, manA, uxuB, ttuC, prpD, prpB, prpC, acnB, malZ, malP, ECH74115_4215, scpA, uxuA, pflA, pflB2, grcA, pflB1, mhpD, oxc, pfkA, mak, gph, ECH74115_3936, pgm, appA, cpsG, tdcD, ECH74115_4217, deoB, phnN, rbsK, araB, ulaF, araD, srlD, rhaB, rhaD, uxaB, ddtA, ttdB, tauD, ECH74115_4446, agaY, ECH74115_3074, ECH74115_3075, ushA, treC, otsB, otsA, treF, ECH74115_0610, garR, galE, galT, ulaE, allD, xylA, xylB, pta, pfkB, ECH74115_3594